CMP-3-deoxy-D-manno-octulosonate biosynthesis in Legionella pneumophila (strain Paris)

Class: Nucleotide-sugar biosynthesis

Sub-pathway: CMP-3-deoxy-D-manno-octulosonate from 3-deoxy-D-manno-octulosonate and CTP
Step 1 of 1: 3-deoxy-manno-octulosonate cytidylyltransferase, gene kdsB (lpp1894), UniProt Q5X3Y7, EC 2.7.7.38
  3-deoxy-alpha-D-manno-oct-2-ulosonate + CTP = CMP-3-deoxy-beta-D-manno-octulosonate + diphosphate [RHEA:23448]
  Location: Cytoplasm
  Evidence for the pathway: by sequence model
